Fatty acid beta-oxidation 3
Drosophila melanogaster pathway, WikiPathways WP25
Classified as: fatty acid beta degradation pathway

How the pathway is wired (the order is not curated; it follows the arrows of the diagram):
1. [Beta-oxidation 2] leads to Butanoyl-CoA (dashed line)
2. Butanoyl-CoA leads to Cronoyl-CoA
3. Cronoyl-CoA leads to (S)-3-Hydroxybutanoyl-CoA
4. (S)-3-Hydroxybutanoyl-CoA leads to Acetoacetyl-CoA
5. Acetoacetyl-CoA leads to Acetyl-CoA
6. Acetyl-CoA leads to [TCA cycle] (dashed line)
7. Glutarate leads to Glutaryl-CoA
8. Glutaryl-CoA leads to Cronoyl-CoA

Also drawn, without a connecting line: CG7430; Arc42; CG9547; CG6543 (Echs1); HADHSC; CG10932 (Acat1); CG4389 (Mtpalpha); Thiolase (Mtpbeta)

Members (7): CG7430, Echs1, Arc42, Acat1, Mtpbeta, Mtpalpha, CG9547

Compounds: Cronoyl-CoA, Glutarate, Glutaryl-CoA, Acetoacetyl-CoA, Acetyl-CoA, (S)-3-Hydroxybutanoyl-CoA, Butanoyl-CoA

Linked pathways: Beta-oxidation 2; TCA cycle
Diagram labels: HOMOLOGY MAPP